GOSR2 (golgi SNAP receptor complex member 2)
Signalling relations curated in SPIKE. Organism: Homo sapiens.

- Interacts with: NAPA (IP) [PMID 16189514]; STX5 (IP) [PMID 16189514]